Pathway: L-leucine biosynthesis
Organism: Burkholderia mallei (strain NCTC 10229)

Class: Amino-acid biosynthesis

Sub-pathway: L-leucine from 3-methyl-2-oxobutanoate
Step 2 of 4: 3-isopropylmalate dehydratase large subunit, gene leuC (BMA10229_1848), UniProt A2S127, EC 4.2.1.33
  (2R,3S)-3-isopropylmalate = (2S)-2-isopropylmalate [RHEA:32287]
  Cofactors: [4Fe-4S] cluster
  Evidence for the pathway: by sequence model
Step 2 of 4: 3-isopropylmalate dehydratase small subunit, gene leuD (BMA10229_1850), UniProt A2S129, EC 4.2.1.33
  (2R,3S)-3-isopropylmalate = (2S)-2-isopropylmalate [RHEA:32287]
  Function: Catalyzes the isomerization between 2-isopropylmalate and 3-isopropylmalate, via the formation of 2-isopropylmaleate.
  Evidence for the pathway: by sequence model
